A drug

[Properties]
- Formula: Ba. SO4
- Exact mass: 233.8570
- Mol weight: 233.39

[Efficacy]
- Diagnostic aid (radiopaque medium)

The drug described above: Barium sulfate (JP18/USP)
KEGG drug D02052
Also called: Baricon (TN)

[Classification]
- Therapeutic category of drugs in Japan > 7  Agents not mainly for therapeutic purpose > 72  Intracorporeal diagnostic agents > 721  X-ray contrast media > 7212  Barium salts
- Drugs listed in the Japanese Pharmacopoeia > Chemicals

[Comment]
- Therapeutic category: 7212
- Product: D02052<JP/US>

[Cross-references]
- CAS: 7727-43-7
- PubChem: 7849114
- LigandBox: D02052
- NIKKAJI: J2.268C
